Organism: Homo sapiens
EC: 3.2.1.113
Location: Golgi apparatus membrane; Single-pass type II membrane protein
General function: Involved in mannosyl-oligosaccharide 1,2-alpha-mannosidase activity
Specific function: Involved in the maturation of Asn-linked oligosaccharides. Progressively trim alpha-1,2-linked mannose residues from Man(9)GlcNAc(2) to produce Man(5)GlcNAc(2).
Domains: Glyco_hydro_47 (PF01532)

Reactions:
reaction R05982 (experimental data)
reaction R06722 (experimental data)

Associated metabolites:
Calcium; D-Mannose; Water

Pathways:
N-Glycan biosynthesis (map00510); protein glycosylation; Protein processing in endoplasmic reticulum (map04141)

Gene Ontology:
Biological process: lung alveolus development; post-translational protein modification; protein N-linked glycosylation via asparagine; N-glycan processing; respiratory gaseous exchange
Cellular component: nucleolus; integral to membrane; Golgi membrane
Component: membrane; cell part
Function: cation binding; hydrolase activity, acting on glycosyl bonds; ion binding; metal ion binding; binding; catalytic activity; hydrolase activity; calcium ion binding; hydrolase activity, hydrolyzing o-glycosyl compounds; mannosidase activity; mannosyl-oligosaccharide mannosidase activity; mannosyl-oligosaccharide 1,2-alpha-mannosidase activity
Molecular function: mannosyl-oligosaccharide 1,2-alpha-mannosidase activity; calcium ion binding

References:
PMID 15489334, PMID 16710414, PMID 9592125

Protein: Mannosyl-oligosaccharide 1,2-alpha-mannosidase IB (gene MAN1A2, UniProt O60476, HMDBP00868, locus 1p13); also called Alpha-1,2-mannosidase IB, Mannosidase alpha class 1A member 2, Processing alpha-1,2-mannosidase IB